MNXR161800: Phospholipid: diacylglycerol acyltransferase (18:1(9Z)/20:5(5Z,8Z,11Z,14Z,17Z)/20:5(5Z,8Z,11Z,14Z,17Z))

Reaction: 1,2-Diacyl-sn-glycerol(18:1(9Z)/20:5(5Z,8Z,11Z,14Z,17Z)) + Phosphatidylethanolamine(20:5(5Z,8Z,11Z,14Z,17Z)/20:5(5Z,8Z,11Z,14Z,17Z)) = 1-20:5(5Z,8Z,11Z,14Z,17Z)-2-lysophosphatidylethanolamine + Triacylglycerol (18:1(9Z)/20:5(5Z,8Z,11Z,14Z,17Z)/20:5(5Z,8Z,11Z,14Z,17Z))
Not balanced or not checked.

The same reaction in each source database:
- BiGG PLDAGAT_OLE_EPA_EPA_PE_14_c (Phospholipid: diacylglycerol acyltransferase (18:1(9Z)/20:5(5Z,8Z,11Z,14Z,17Z)/20:5(5Z,8Z,11Z,14Z,17Z))): 1-20:5(5Z,8Z,11Z,14Z,17Z)-2-lysophosphatidylethanolamine + Triacylglycerol (18:1(9Z)/20:5(5Z,8Z,11Z,14Z,17Z)/20:5(5Z,8Z,11Z,14Z,17Z)) = 1,2-Diacyl-sn-glycerol(18:1(9Z)/20:5(5Z,8Z,11Z,14Z,17Z)) + Phosphatidylethanolamine(20:5(5Z,8Z,11Z,14Z,17Z)/20:5(5Z,8Z,11Z,14Z,17Z))
